MNXR169063: dolichyl N-acetyl-alpha-D-glucosaminyl phosphate 3-beta-D-2,3-diacetamido-2,3-dideoxy-beta-D-glucuronosyltransferase

Reaction: an archaeal dolichyl N-acetyl-alpha-D-glucosaminyl phosphate + UDP-2,3-diacetamido-2,3-dideoxy-alpha-D-glucuronate = an archaeal dolichyl 3-O-(2,3-diacetamido-2,3-dideoxy- beta-D-glucuronosyl)-N-acetyl- alpha-D-glucosaminyl phosphate + UDP
Not balanced or not checked.
Compounds:
- an archaeal dolichyl N-acetyl-alpha-D-glucosaminyl phosphate (MNXM1088803; rheaP:11931)
- UDP-2,3-diacetamido-2,3-dideoxy-alpha-D-glucuronate (MNXM5974; chebi:58745), C19H25N4O18P2, charge -3, SMILES CC(=O)N[C@H]1[C@@H](OP(=O)([O-])OP(=O)([O-])OC[C@H]2O[C@@H](N3C=CC(=O)NC3=O)[C@H](O)[C@@H]2O)O[C@H](C(=O)[O-])[C@@H](O)[C@@H]1NC(C)=O
- an archaeal dolichyl 3-O-(2,3-diacetamido-2,3-dideoxy- beta-D-glucuronosyl)-N-acetyl- alpha-D-glucosaminyl phosphate (MNXM1088805; rheaP:12047)
- UDP (MNXM1102128; chebi:58223), C9H11N2O12P2, charge -3, SMILES O=C1C=CN([C@@H]2O[C@H](COP(=O)([O-])OP(=O)([O-])[O-])[C@@H](O)[C@H]2O)C(=O)N1
EC numbers: 2.4.1.335 (dolichyl N-acetyl-alpha-D-glucosaminyl phosphate 3-beta-D-2,3-diacetamido-2,3-dideoxy-beta-D-glucuronosyltransferase)

The same reaction in each source database:
- Rhea 47596: an archaeal dolichyl N-acetyl-alpha-D-glucosaminyl phosphate + UDP-2,3-diacetamido-2,3-dideoxy-alpha-D-glucuronate = an archaeal dolichyl 3-O-(2,3-diacetamido-2,3-dideoxy- beta-D-glucuronosyl)-N-acetyl- alpha-D-glucosaminyl phosphate + UDP + H(+)
